tetrahydropteridine recycling (MetaCyc pathway; reactions matched in BKMS-react)

- 6,7-dihydropteridine reductase (EC 1.5.1.34) [Homo sapiens QDPR; Mus musculus Qdpr; Escherichia coli K-12 nfsB]: a 5,6,7,8-tetrahydropteridine + NADP+ = a 6,7-dihydropteridine + NADPH + H+
   note: general reaction (see R01794)   NAD+ (see R07354 and R01793); natural substrates
   ids: KEGG R07355; MetaCyc 1.5.1.34-RXN; BRENDA BR43856
- 6,7-dihydropteridine reductase (EC 1.5.1.34) [Homo sapiens QDPR; Mus musculus Qdpr; Escherichia coli K-12 nfsB]: a 5,6,7,8-tetrahydropteridine + NAD+ = a 6,7-dihydropteridine + NADH + H+
   note: general reaction (see R01793)   NADP+ (see R07355 and R01794); natural substrates
   ids: KEGG R07354; MetaCyc 1.5.1.34-RXN_WOP; BRENDA BR43856_WOP
- 4a-hydroxytetrahydrobiopterin dehydratase (EC 4.2.1.96) [Homo sapiens PCBD2, PCBD1; Mus musculus Pcbd2, Pcbd1; Saccharomyces cerevisiae S288C YHL018W; Arabidopsis thaliana ATP1, PDL2]: 4a-hydroxytetrahydropteridine = 6,7-dihydropteridine + H2O
   note: natural substrates
   ids: MetaCyc RXN-14206
Gene names in square brackets are Swiss-Prot proteins with that EC number.